1,2-dihexadecanoyl-sn-glycero-3-phospho-(1D-myo-inositol-4-phosphate) (cpd41207) in ModelSEED biochemistry

formula C41H77O16P2, charge -3; SMILES CCCCCCCCCCCCCCCC(=O)OC[C@H](COP(=O)([O-])O[C@H]1[C@H](O)[C@@H](O)[C@H](OP(=O)([O-])[O-])[C@@H](O)[C@H]1O)OC(=O)CCCCCCCCCCCCCCC; InChIKey UJVUMTUBMCYKBK-JULCEDCESA-K

Synonyms: (2R)-2,3-bis(hexadecanoyloxy)propyl (1R,2R,3R,4R,5S,6R)-2,3,5,6-tetrahydroxy-4-(phosphonatooxy)cyclohexyl phosphate; 1,2-dipalmitoyl-sn-glycero-3-phospho-(1D-myo-inositol-4-phosphate)(3-); PIP[4'](16:0/16:0)(3-); PtdIns(4)P-diC16 (3-)

ChEBI 83436

Formed in:
- H2O + 1,2-dihexadecanoyl-sn-glycero-3-phospho-(1D-myo-inositol-4,5-bisphosphate) => Phosphate + 1,2-dihexadecanoyl-sn-glycero-3-phospho-(1D-myo-inositol-4-phosphate) (rxn51753)
Consumed in:
- ATP + 1,2-dihexadecanoyl-sn-glycero-3-phospho-(1D-myo-inositol-4-phosphate) <=> ADP + H+ + 1,2-dihexadecanoyl-sn-glycero-3-phospho-(1D-myo-inositol-4,5-bisphosphate) (rxn55845)